Organism: Campylobacter jejuni subsp. jejuni serotype O:6 (strain 81116 / NCTC 11828)

Sub-pathway: L-seryl-tRNA(Sec) from L-serine and tRNA(Sec)
Step 1 of 1: Serine--tRNA ligase, gene serS (C8J_0364), UniProt A8FKH6, EC 6.1.1.11
  tRNA(Ser) + L-serine + ATP = L-seryl-tRNA(Ser) + AMP + diphosphate + H(+) [RHEA:12292]
  tRNA(Sec) + L-serine + ATP = L-seryl-tRNA(Sec) + AMP + diphosphate + H(+) [RHEA:42580]
  Location: Cytoplasm
  Function: Catalyzes the attachment of serine to tRNA(Ser). Is also able to aminoacylate tRNA(Sec) with serine, to form the misacylated tRNA L-seryl-tRNA(Sec), which will be further converted into selenocysteinyl-tRNA(Sec).
  Evidence for the pathway: by sequence model

Sub-pathway: selenocysteinyl-tRNA(Sec) from L-seryl-tRNA(Sec) (bacterial route)
Step 1 of 1: L-seryl-tRNA(Sec) selenium transferase, gene selA (C8J_1296), UniProt A8FN57, EC 2.9.1.1
  L-seryl-tRNA(Sec) + selenophosphate + H(+) = L-selenocysteinyl-tRNA(Sec) + phosphate [RHEA:22728]
  Cofactors: pyridoxal 5'-phosphate
  Location: Cytoplasm
  Evidence for the pathway: by sequence model

Pathway: selenocysteinyl-tRNA(Sec) biosynthesis (aminoacyl-trna biosynthesis) in Campylobacter jejuni subsp. jejuni serotype O:6 (strain 81116 / NCTC 11828).
